Organism: Arabidopsis thaliana
Source: PlantRegMap

Targets (255):
- AT1G01540, Protein kinase superfamily protein: ChIP-seq (inflorescence)
- FLA9 (AT1G03870), FASCICLIN-like arabinoogalactan 9: ChIP-seq (inflorescence)
- AT1G04425, ncRNA: ChIP-seq (inflorescence)
- VAMP721 (AT1G04750), vesicle-associated membrane protein 721: ChIP-seq (inflorescence)
- AT1G05370, Sec14p-like phosphatidylinositol transfer family protein: ChIP-seq (inflorescence)
- AT1G08210, Eukaryotic aspartyl protease family protein: ChIP-seq (inflorescence)
- AT1G08315, ARM repeat superfamily protein: ChIP-seq (inflorescence)
- BCAT-1 (AT1G10060), branched-chain amino acid transaminase 1: ChIP-seq (inflorescence)
- AT1G10090, Early-responsive to dehydration stress protein (ERD4): ChIP-seq (inflorescence)
- AT1G10850, Leucine-rich repeat protein kinase family protein: ChIP-seq (inflorescence)
- AT1G12120, hypothetical protein (DUF863): ChIP-seq (inflorescence)
- ARK3 (AT1G12430), armadillo repeat kinesin 3: ChIP-seq (inflorescence)
- RAV1 (AT1G13260), uncharacterized protein: ChIP-seq (inflorescence)
- AT1G13760, uncharacterized protein: ChIP-seq (inflorescence)
- RUS3 (AT1G13770), root UVB sensitive protein (Protein of unknown function, DUF647): ChIP-seq (inflorescence)
- LOX3 (AT1G17420), lipoxygenase 3: ChIP-seq (inflorescence)
- BEE1 (AT1G18400), BR enhanced expression 1: ChIP-seq (inflorescence)
- AT1G21670, DPP6 amino-terminal domain protein: ChIP-seq (inflorescence)
- AT1G27350, Ribosome associated membrane protein RAMP4: ChIP-seq (inflorescence)
- ATCSA-1 (AT1G27840), Transducin/WD40 repeat-like superfamily protein: ChIP-seq (inflorescence)
- COR314-TM2 (AT1G29390), cold regulated 314 thylakoid membrane 2: ChIP-seq (inflorescence)
- AT1G32120, serine/threonine-protein phosphatase 7 long form-like protein: ChIP-seq (inflorescence)
- KAN2 (AT1G32240), Homeodomain-like superfamily protein: ChIP-seq (inflorescence)
- AT1G47497, Polynucleotidyl transferase, ribonuclease H-like superfamily protein: ChIP-seq (inflorescence)
- AT1G53380, hypothetical protein (DUF641): ChIP-seq (inflorescence)
- PES1 (AT1G54570), Esterase/lipase/thioesterase family protein: ChIP-seq (inflorescence)
- AT1G55690, Sec14p-like phosphatidylinositol transfer family protein: ChIP-seq (inflorescence)
- UKL3 (AT1G55810), uridine kinase-like 3: ChIP-seq (inflorescence)
- NRPD1A (AT1G63020), nuclear RNA polymerase D1A: ChIP-seq (inflorescence)
- AT1G64355, 1-acyl-sn-glycerol-3-phosphate acyltransferase: ChIP-seq (inflorescence)
- AT1G64470: ChIP-seq (inflorescence)
- LOX6 (AT1G67560), PLAT/LH2 domain-containing lipoxygenase family protein: ChIP-seq (inflorescence)
- LBD42 (AT1G68510), LOB domain-containing protein 42: ChIP-seq (inflorescence)
- RAV2 (AT1G68840), uncharacterized protein: ChIP-seq (inflorescence)
- SBH1 (AT1G69640), sphingoid base hydroxylase 1: ChIP-seq (inflorescence)
- SERK1 (AT1G71830), somatic embryogenesis receptor-like kinase 1: ChIP-seq (inflorescence)
- AT1G72430, SAUR-like auxin-responsive protein family: ChIP-seq (inflorescence)
- AT1G73120, F-box/RNI superfamily protein: ChIP-seq (inflorescence)
- AT1G74860, uncharacterized protein: ChIP-seq (inflorescence)
- AT1G74910, ADP-glucose pyrophosphorylase family protein: ChIP-seq (inflorescence)
- AT1G75810, uncharacterized protein: ChIP-seq (inflorescence)
- NAC032 (AT1G77450), NAC domain containing protein 32: ChIP-seq (inflorescence)
- AT1G79190, ARM repeat superfamily protein: ChIP-seq (inflorescence)
- PP2-B11 (AT1G80110), phloem protein 2-B11: ChIP-seq (inflorescence)
- AT2G01220, Nucleotidylyl transferase superfamily protein: ChIP-seq (inflorescence)
- SGR5 (AT2G01940), C2H2-like zinc finger protein: ChIP-seq (inflorescence)
- NRP1 (AT2G03440), NAP1-related protein 1: ChIP-seq (inflorescence)
- AT2G19780, Leucine-rich repeat (LRR) family protein: ChIP-seq (inflorescence)
- AT2G20320, DENN (AEX-3) domain-containing protein: ChIP-seq (inflorescence)
- GH3.3 (AT2G23170), Auxin-responsive GH3 family protein: ChIP-seq (inflorescence)
- AT2G24240, BTB/POZ domain with WD40/YVTN repeat-like protein: ChIP-seq (inflorescence)
- HA5 (AT2G24520), plasma membrane H+-ATPase: ChIP-seq (inflorescence)
- RR12 (AT2G25180), response regulator 12: ChIP-seq (inflorescence)
- AT2G26130, RING/U-box protein with C6HC-type zinc finger: ChIP-seq (inflorescence)
- AT2G26520, uncharacterized protein: ChIP-seq (inflorescence)
- AT2G26750, alpha/beta-Hydrolases superfamily protein: ChIP-seq (inflorescence)
- AT2G27229, Pentatricopeptide repeat (PPR) superfamily protein: ChIP-seq (inflorescence)
- AT2G28320, Pleckstrin homology (PH) and lipid-binding START domains-containing protein: ChIP-seq (inflorescence)
- RAP2.7 (AT2G28550), uncharacterized protein: ChIP-seq (inflorescence)
- AT2G30000, PHF5-like protein: ChIP-seq (inflorescence)
- GUN1 (AT2G31400), s uncoupled 1: ChIP-seq (inflorescence)
- AT2G33520, cysteine-rich/transmembrane domain protein A: ChIP-seq (inflorescence)
- AT2G36835, uncharacterized protein: ChIP-seq (inflorescence)
- AT2G38820, DNA-directed RNA polymerase subunit beta-beta protein, putative (DUF506): ChIP-seq (inflorescence)
- AT2G40480, WEB family protein (DUF827): ChIP-seq (inflorescence)
- RLP29 (AT2G42800), receptor like protein 29: ChIP-seq (inflorescence)
- AT2G45850, AT hook motif DNA-binding family protein: ChIP-seq (inflorescence)
- ARF11 (AT2G46530), auxin response factor 11: ChIP-seq (inflorescence)
- AT3G01360, plant viral-response family protein (DUF716): ChIP-seq (inflorescence)
- CFM2 (AT3G01370), CRM family member 2: ChIP-seq (inflorescence)
- AT3G03170, uncharacterized protein: ChIP-seq (inflorescence)
- LTL1 (AT3G04290), Li-tolerant lipase 1: ChIP-seq (inflorescence)
- CYSD1 (AT3G04940), cysteine synthase D1: ChIP-seq (inflorescence)
- AT3G05700, Drought-responsive family protein: ChIP-seq (inflorescence)
- SYP43 (AT3G05710), syntaxin of plants 43: ChIP-seq (inflorescence)
- AT3G06220, AP2/B3-like transcriptional factor family protein: ChIP-seq (inflorescence)
- MYB3R-3 (AT3G09370), myb domain protein 3r-3: ChIP-seq (inflorescence)
- AT3G10780, emp24/gp25L/p24 family/GOLD family protein: ChIP-seq (inflorescence)
- AT3G11000, DCD (Development and Cell Death) domain protein: ChIP-seq (inflorescence)
- FLA18 (AT3G11700), FASCICLIN-like arabinogalactan protein 18 precursor: ChIP-seq (inflorescence)
- TRFL9 (AT3G12560), TRF-like 9: ChIP-seq (inflorescence)
- ECT5 (AT3G13060), evolutionarily conserved C-terminal region 5: ChIP-seq (inflorescence)
- AT3G15610, Transducin/WD40 repeat-like superfamily protein: ChIP-seq (inflorescence)
- AT3G15710, Peptidase S24/S26A/S26B/S26C family protein: ChIP-seq (inflorescence)
- PIFI (AT3G15840), post-illumination chlorophyll fluorescence increase: ChIP-seq (inflorescence)
- FAD5 (AT3G15850), fatty acid desaturase 5: ChIP-seq (inflorescence)
- TOC120 (AT3G16620), translocon outer complex protein 120: ChIP-seq (inflorescence)
- AT3G17950, uncharacterized protein: ChIP-seq (inflorescence)
- AT3G18900, ternary complex factor MIP1 leucine-zipper protein: ChIP-seq (inflorescence)
- AT3G19540, glutamyl-tRNA (Gln) amidotransferase subunit A (DUF620): ChIP-seq (inflorescence)
- GAE6 (AT3G23820), UDP-D-glucuronate 4-epimerase 6: ChIP-seq (inflorescence)
- IDN2 (AT3G48670), XH/XS domain-containing protein: ChIP-seq (inflorescence)
- OBP1 (AT3G50410), OBF binding protein 1: ChIP-seq (inflorescence)
- AT3G51750, uncharacterized protein: ChIP-seq (inflorescence)
- AT3G52105, DIS3-exonuclease-like protein: ChIP-seq (inflorescence)
- SMZ (AT3G54990), Integrase-type DNA-binding superfamily protein: ChIP-seq (inflorescence)
- AGF2 (AT3G55560), AT-hook protein of GA feedback 2: ChIP-seq (inflorescence)
- AT3G55573: ChIP-seq (inflorescence)
- BZIP49 (AT3G56660), basic region/leucine zipper motif protein 49: ChIP-seq (inflorescence)
- AT3G57030, Calcium-dependent phosphotriesterase superfamily protein: ChIP-seq (inflorescence)
- SCE1 (AT3G57870), sumo conjugation enzyme 1: ChIP-seq (inflorescence)
- AT3G58770, uncharacterized protein: ChIP-seq (inflorescence)
- AT3G60110, DNA-binding bromodomain-containing protein: ChIP-seq (inflorescence)
- AT3G60580, C2H2-like zinc finger protein: ChIP-seq (inflorescence)
- TTN1 (AT3G60740), ARM repeat superfamily protein: ChIP-seq (inflorescence)
- AT3G60750, Transketolase: ChIP-seq (inflorescence)
- AT3G61310, AT hook motif DNA-binding family protein: ChIP-seq (inflorescence)
- AT3G63070, Tudor/PWWP/MBT domain-containing protein: ChIP-seq (inflorescence)
- AT4G00530, UvrABC system protein A: ChIP-seq (inflorescence)
- CRK (AT4G01710), ARP2/3 complex 16 kDa subunit (p16-Arc): ChIP-seq (inflorescence)
- AT4G09160, SEC14 cytosolic factor family protein / phosphoglyceride transfer family protein: ChIP-seq (inflorescence)
- AT4G10390, Protein kinase superfamily protein: ChIP-seq (inflorescence)
- AT4G11680, Zinc finger, C3HC4 type (RING finger) family protein: ChIP-seq (inflorescence)
- CYP706A4 (AT4G12300), cytochrome P450, family 706, subfamily A, polypeptide 4: ChIP-seq (inflorescence)
- AT4G14695, Uncharacterized protein family (UPF0041): ChIP-seq (inflorescence)
- AT4G14900, FRIGIDA-like protein: ChIP-seq (inflorescence)
- AT4G14930, Survival protein SurE-like phosphatase/nucleotidase: ChIP-seq (inflorescence)
- AT4G17370, Oxidoreductase family protein: ChIP-seq (inflorescence)
- PCAP1 (AT4G20260), plasma-membrane associated cation-binding protein 1: ChIP-seq (inflorescence)
- ENDO3 (AT4G21590), endonuclease 3: ChIP-seq (inflorescence)
- NYE1 (AT4G22920), non-yellowing 1: ChIP-seq (inflorescence)
- PYR4 (AT4G22930), pyrimidin 4: ChIP-seq (inflorescence)
- AT4G23530, ROH1, putative (DUF793): ChIP-seq (inflorescence)
- CBF2 (AT4G25470), C-repeat/DRE binding factor 2: ChIP-seq (inflorescence)
- CIL (AT4G25990), CCT motif family protein: ChIP-seq (inflorescence)
- AT4G28260, acyl-UDP-N-acetylglucosamine O-acyltransferase: ChIP-seq (inflorescence)
- AT4G28330, pyrroline-5-carboxylate reductase: ChIP-seq (inflorescence)
- ckl3 (AT4G28880), casein kinase I-like 3: ChIP-seq (inflorescence)
- PFK1 (AT4G29220), phosphofructokinase 1: ChIP-seq (inflorescence)
- DER1 (AT4G29330), DERLIN-1: ChIP-seq (inflorescence)
- MTO2 (AT4G29840), Pyridoxal-5'-phosphate-dependent enzyme family protein: ChIP-seq (inflorescence)
- AT4G31340, myosin heavy chain-like protein: ChIP-seq (inflorescence)
- MIR156c (AT4G31877), ncRNA: ChIP-seq (inflorescence)
- ABF3 (AT4G34000), abscisic acid responsive elements-binding factor 3: ChIP-seq (inflorescence)
- WOX13 (AT4G35550), WUSCHEL related homeobox 13: ChIP-seq (inflorescence)
- CST (AT4G35600), Protein kinase superfamily protein: ChIP-seq (inflorescence)
- AT4G35750, SEC14 cytosolic factor family protein / phosphoglyceride transfer family protein: ChIP-seq (inflorescence)
- AT4G37440, uncharacterized protein: ChIP-seq (inflorescence)
- GRP2 (AT4G38680), glycine rich protein 2: ChIP-seq (inflorescence)
- AT4G38940, Galactose oxidase/kelch repeat superfamily protein: ChIP-seq (inflorescence)
- RABC2A (AT5G03530), RAB GTPase homolog C2A: ChIP-seq (inflorescence)
- VTE5 (AT5G04490), phytol kinase 1 VTE5: ChIP-seq (inflorescence)
- SUVH1 (AT5G04940), SU(VAR)3-9 homolog 1: ChIP-seq (inflorescence)
- AT5G05985, tRNA-Val: ChIP-seq (inflorescence)
- DPA4 (AT5G06250), AP2/B3-like transcriptional factor family protein: ChIP-seq (inflorescence)
- AT5G06865, ncRNA: ChIP-seq (inflorescence)
- AT5G06980, uncharacterized protein: ChIP-seq (inflorescence)
- AT5G07620, Protein kinase superfamily protein: ChIP-seq (inflorescence)
- AT5G08075, tRNA-Ala: ChIP-seq (inflorescence)
- SYP132 (AT5G08080), syntaxin of plants 132: ChIP-seq (inflorescence)
- AT5G09300, thiamine diphosphate-binding fold (THDP-binding) superfamily protein: ChIP-seq (inflorescence)
- EXL4 (AT5G09440), EXORDIUM like 4: ChIP-seq (inflorescence)
- AT5G09620, Octicosapeptide/Phox/Bem1p family protein: ChIP-seq (inflorescence)
- FLC (AT5G10140), K-box region and MADS-box transcription factor family protein: ChIP-seq (inflorescence)
- KNAT4 (AT5G11060), homeobox protein knotted-1-like 4: ChIP-seq (inflorescence)
- AT5G11140, phospholipase-like protein (PEARLI 4) family protein: ChIP-seq (inflorescence)
- APT5 (AT5G11160), adenine phosphoribosyltransferase 5: ChIP-seq (inflorescence)
- YUC4 (AT5G11320), Flavin-binding monooxygenase family protein: ChIP-seq (inflorescence)
- AT5G11700, ephrin type-B receptor: ChIP-seq (inflorescence)
- AT5G14480, beta-1,4-N-acetylglucosaminyltransferase family protein: ChIP-seq (inflorescence)
- AT5G15948: ChIP-seq (inflorescence)
- AT5G15950, Adenosylmethionine decarboxylase family protein: ChIP-seq (inflorescence)
- AT5G16240, Plant stearoyl-acyl-carrier-protein desaturase family protein: ChIP-seq (inflorescence)
- AT5G17760, P-loop containing nucleoside triphosphate hydrolases superfamily protein: ChIP-seq (inflorescence)
- TBL5 (AT5G20590), TRICHOME BIREFRINGENCE-LIKE 5: ChIP-seq (inflorescence)
- RUP2 (AT5G23730), Transducin/WD40 repeat-like superfamily protein: ChIP-seq (inflorescence)
- TIP (AT5G24590), TCV-interacting protein: ChIP-seq (inflorescence)
- RECQSIM (AT5G27680), RECQ helicase SIM: ChIP-seq (inflorescence)
- AN3 (AT5G28640), SSXT family protein: ChIP-seq (inflorescence)
- AT5G44590, S-adenosyl-L-methionine-dependent methyltransferases superfamily protein: ChIP-seq (inflorescence)
- MIR168b (AT5G45307), ncRNA: ChIP-seq (inflorescence)
- AT5G48360, Actin-binding FH2 (formin homology 2) family protein: ChIP-seq (inflorescence)
- AT5G49350, Glycine-rich protein family: ChIP-seq (inflorescence)
- CP31B (AT5G50250), chloroplast RNA-binding protein 31B: ChIP-seq (inflorescence)
- RCAR3 (AT5G53160), regulatory components of ABA receptor 3: ChIP-seq (inflorescence)
- CB5-E (AT5G53560), cytochrome B5 isoform E: ChIP-seq (inflorescence)
- AT5G57720, AP2/B3-like transcriptional factor family protein: ChIP-seq (inflorescence)
- VIP2 (AT5G59710), VIRE2 interacting protein 2: ChIP-seq (inflorescence)
- AT5G59740, UDP-N-acetylglucosamine (UAA) transporter family: ChIP-seq (inflorescence)
- OBP4 (AT5G60850), OBF binding protein 4: ChIP-seq (inflorescence)
- AGL8 (AT5G60910), AGAMOUS-like 8: ChIP-seq (inflorescence)
- MIR166g (AT5G63715), ncRNA: ChIP-seq (inflorescence)
- AT5G64550, loricrin-like protein: ChIP-seq (inflorescence)
- AT5G64552: ChIP-seq (inflorescence)
- ACX2 (AT5G65110), acyl-CoA oxidase 2: ChIP-seq (inflorescence)
- AT5G65120, DNA-directed RNA polymerase subunit beta: ChIP-seq (inflorescence)
- GCL1 (AT5G65280), GCR2-like 1: ChIP-seq (inflorescence)
- ATCG00410: ChIP-seq (inflorescence)
- rpoA (ATCG00740), RNA polymerase alpha subunit: ChIP-seq (inflorescence)
- AT1G05950, uncharacterized protein: ChIP-seq (inflorescence), FunTFBS, motif
- PAP2 (AT4G29080), phytochrome-associated protein 2: ChIP-seq (inflorescence), FunTFBS, motif, motif_CE
- AT3G07565, histone H2A deubiquitinase (DUF3755): ChIP-seq (inflorescence), FunTFBS, motif, motif_CE, motif_DGF (seed coat)
- AT5G60142, AP2/B3-like transcriptional factor family protein: ChIP-seq (inflorescence), FunTFBS, motif, motif_CE, motif_DGF (seed coat)
- AT5G60150, uncharacterized protein: ChIP-seq (inflorescence), FunTFBS, motif, motif_CE, motif_DGF (seed coat)
- ATH1 (AT4G32980), homeobox protein ATH1: ChIP-seq (inflorescence), literature
- AT1G07160, Protein phosphatase 2C family protein: ChIP-seq (inflorescence), motif
- AT1G07170, PHF5-like protein: ChIP-seq (inflorescence), motif
- AT1G07210, Ribosomal protein S18: ChIP-seq (inflorescence), motif
- ABF1 (AT1G49720), abscisic acid responsive element-binding factor 1: ChIP-seq (inflorescence), motif
- RPL16A (AT2G42740), ribosomal protein large subunit 16A: ChIP-seq (inflorescence), motif
- AT5G40600, bromodomain testis-specific protein: ChIP-seq (inflorescence), motif
- TUA4 (AT1G04820), tubulin alpha-4 chain: ChIP-seq (inflorescence), motif, motif_CE
- AGL6 (AT2G45650), AGAMOUS-like 6: ChIP-seq (inflorescence), motif, motif_CE
- AT3G10040, sequence-specific DNA binding transcription factor: ChIP-seq (inflorescence), motif, motif_CE
- PMP (AT3G24160), putative type 1 membrane protein: ChIP-seq (inflorescence), motif, motif_CE
- AT5G13400, Major facilitator superfamily protein: ChIP-seq (inflorescence), motif, motif_CE
- AILP1 (AT5G19140), aluminum induced protein with YGL and LRDR motifs: ChIP-seq (inflorescence), motif, motif_CE
- AT2G24360, Protein kinase superfamily protein: ChIP-seq (inflorescence), motif, motif_CE, motif_DGF (root non hair)
- AT2G22530, Alkaline-phosphatase-like family protein: ChIP-seq (inflorescence), motif, motif_CE, motif_DGF (root)
- AT3G03456: ChIP-seq (inflorescence), motif, motif_CE, motif_DGF (seedling)
- KRP6 (AT3G19150), KIP-related protein 6: ChIP-seq (inflorescence), motif, motif_CE, motif_DGF (seedling)
- AT5G08780, winged-helix DNA-binding transcription factor family protein: ChIP-seq (inflorescence), motif, motif_CE, motif_DGF (seedling)
- AT5G10745, uncharacterized protein: ChIP-seq (inflorescence), motif, motif_CE, motif_DGF (seedling)
- DPD1 (AT5G26940), Polynucleotidyl transferase, ribonuclease H-like superfamily protein: ChIP-seq (inflorescence), motif, motif_CE, motif_DGF (seedling)
- AT5G46160, Ribosomal protein L14p/L23e family protein: ChIP-seq (inflorescence), motif, motif_CE, motif_DGF (seedling)
- AT5G51110, Transcriptional coactivator/pterin dehydratase: ChIP-seq (inflorescence), motif, motif_CE, motif_DGF (seedling)
- GRP2B (AT2G21060), glycine-rich protein 2B: ChIP-seq (inflorescence), motif, motif_DGF (root)
- AT1G11240, ribosomal RNA-processing protein: ChIP-seq (inflorescence), motif, motif_DGF (seed coat)
- SYP125 (AT1G11250), syntaxin of plants 125: ChIP-seq (inflorescence), motif, motif_DGF (seed coat)
- AT1G19110, inter-alpha-trypsin inhibitor heavy chain-like protein: ChIP-seq (inflorescence), motif, motif_DGF (seed coat)
- CAT3 (AT1G20620), catalase 3: ChIP-seq (inflorescence), motif, motif_DGF (seed coat)
- AT1G21738, uncharacterized protein: ChIP-seq (inflorescence), motif, motif_DGF (seed coat)
- AT1G21740, DUF630 family protein, putative (DUF630 and DUF632): ChIP-seq (inflorescence), motif, motif_DGF (seed coat)
- AT1G56555, uncharacterized protein: ChIP-seq (inflorescence), motif, motif_DGF (seed coat)
- A/N-InvA (AT1G56560), Plant neutral invertase family protein: ChIP-seq (inflorescence), motif, motif_DGF (seed coat)
- AT1G56660, MAEBL domain protein: ChIP-seq (inflorescence), motif, motif_DGF (seed coat)
- MIR159a (AT1G73687), ncRNA: ChIP-seq (inflorescence), motif, motif_DGF (seed coat)
- AT1G74300, alpha/beta-Hydrolases superfamily protein: ChIP-seq (inflorescence), motif, motif_DGF (seed coat)
- RAB6A (AT2G44610), Ras-related small GTP-binding family protein: ChIP-seq (inflorescence), motif, motif_DGF (seed coat)
- AT2G47485, uncharacterized protein: ChIP-seq (inflorescence), motif, motif_DGF (seed coat)
- AT3G05500, Rubber elongation factor protein (REF): ChIP-seq (inflorescence), motif, motif_DGF (seed coat)
- AT3G14190, uncharacterized protein: ChIP-seq (inflorescence), motif, motif_DGF (seed coat)
- AT3G15010, RNA-binding (RRM/RBD/RNP motifs) family protein: ChIP-seq (inflorescence), motif, motif_DGF (seed coat)
- AT3G18930, RING/U-box superfamily protein: ChIP-seq (inflorescence), motif, motif_DGF (seed coat)
- CXE12 (AT3G48690), alpha/beta-Hydrolases superfamily protein: ChIP-seq (inflorescence), motif, motif_DGF (seed coat)
- AT1G19930, Galactose oxidase/kelch repeat superfamily protein: ChIP-seq (inflorescence), motif, motif_DGF (seedling)
- AT1G33270, Acyl transferase/acyl hydrolase/lysophospholipase superfamily protein: ChIP-seq (inflorescence), motif, motif_DGF (seedling)
- AT1G70780, uncharacterized protein: ChIP-seq (inflorescence), motif, motif_DGF (seedling)
- AT1G70782: ChIP-seq (inflorescence), motif, motif_DGF (seedling)
- RPT2b (AT2G20140), AAA-type ATPase family protein: ChIP-seq (inflorescence), motif, motif_DGF (seedling)
- RPT2 (AT2G30520), Phototropic-responsive NPH3 family protein: ChIP-seq (inflorescence), motif, motif_DGF (seedling)
- AT2G33585, subtilisin-like protease: ChIP-seq (inflorescence), motif, motif_DGF (seedling)
- AT2G37950, RING/FYVE/PHD zinc finger superfamily protein: ChIP-seq (inflorescence), motif, motif_DGF (seedling)
- AT2G46000, LDL receptor wingless signaling/trafficking chaperone: ChIP-seq (inflorescence), motif, motif_DGF (seedling)
- AAE7 (AT3G16910), acyl-activating enzyme 7: ChIP-seq (inflorescence), motif, motif_DGF (seedling)
- AT3G19680, hypothetical protein (DUF1005): ChIP-seq (inflorescence), motif, motif_DGF (seedling)
- SVR7 (AT4G16390), pentatricopeptide (PPR) repeat-containing protein: ChIP-seq (inflorescence), motif, motif_DGF (seedling)
- AT4G20880, ethylene-responsive nuclear protein / ethylene-regulated nuclear protein (ERT2): ChIP-seq (inflorescence), motif, motif_DGF (seedling)
- AT4G29680, Alkaline-phosphatase-like family protein: ChIP-seq (inflorescence), motif, motif_DGF (seedling)
- LAC8 (AT5G01040), laccase 8: ChIP-seq (inflorescence), motif, motif_DGF (seedling)
- AT5G12930, inactive rhomboid protein: ChIP-seq (inflorescence), motif, motif_DGF (seedling)
- AT5G49100, vitellogenin-like protein: ChIP-seq (inflorescence), motif, motif_DGF (seedling)
- AT5G55180, O-Glycosyl hydrolases family 17 protein: ChIP-seq (inflorescence), motif, motif_DGF (seedling)
- AT5G65910, BSD domain-containing protein: ChIP-seq (inflorescence), motif, motif_DGF (seedling)
- AP3 (AT3G54340), K-box region and MADS-box transcription factor family protein: FunTFBS, literature, motif, motif_CE, motif_DGF (seedling)

Regulon: AG regulon
Regulator gene: AT4G18960, K-box region and MADS-box transcription factor family protein
